Choline (part 10 of 28)
Mus musculus, Comparative Toxicogenomics Database, MeSH D002794

- [Choline deficiency co-treated with Folic Acid deficiency co-treated with Methionine deficiency] results in increased expression of GADD45B mRNA (PMID 29127188)
- [Methionine co-treated with Choline co-treated with Folic Acid co-treated with Betaine co-treated with Vitamin B 12 co-treated with Zinc co-treated with Phenobarbital] results in increased expression of GADD45B mRNA (PMID 33549593)
- [Methionine deficiency co-treated with Choline deficiency co-treated with Folic Acid deficiency] results in decreased methylation of and results in increased expression of GADD45B (PMID 20938992)
- [Methionine deficiency co-treated with Choline deficiency co-treated with Folic Acid deficiency] results in decreased methylation of GADD45B gene (PMID 20938992)
- [Methionine deficiency co-treated with Choline deficiency co-treated with Folic Acid deficiency] results in increased expression of GADD45B mRNA (PMID 20938992)
- [Methionine co-treated with Choline co-treated with Folic Acid co-treated with Betaine co-treated with Vitamin B 12 co-treated with Zinc] results in decreased expression of GADD45G mRNA (PMID 33549593)
- [Methionine deficiency co-treated with Choline deficiency co-treated with Folic Acid deficiency] results in increased methylation of GADD45G gene (PMID 20938992)
- [Methionine deficiency co-treated with Choline deficiency co-treated with Folic Acid deficiency] results in decreased methylation of GAK gene (PMID 20938992)
- [Methionine deficiency co-treated with Choline deficiency co-treated with Folic Acid deficiency] results in increased expression of GAL3ST2 mRNA (PMID 20938992)
- [Methionine deficiency co-treated with Choline deficiency co-treated with Folic Acid deficiency] results in decreased methylation of GALC gene (PMID 20938992)
- [Methionine deficiency co-treated with Choline deficiency co-treated with Folic Acid deficiency] results in decreased expression of GALM mRNA (PMID 20938992)
- [Methionine deficiency co-treated with Choline deficiency co-treated with Folic Acid deficiency] results in increased expression of GALNT12 mRNA (PMID 20938992)
- [Methionine deficiency co-treated with Choline deficiency co-treated with Folic Acid deficiency] results in increased expression of GALNT15 mRNA (PMID 20938992)
- [Methionine deficiency co-treated with Choline deficiency co-treated with Folic Acid deficiency] results in increased methylation of GALNT17 gene (PMID 20938992)
- [Methionine deficiency co-treated with Choline deficiency co-treated with Folic Acid deficiency] results in increased expression of GALNT3 mRNA (PMID 20938992)
- [Methionine deficiency co-treated with Choline deficiency co-treated with Folic Acid deficiency] results in increased expression of GALNT6 mRNA (PMID 20938992)
- [Methionine deficiency co-treated with Choline deficiency co-treated with Folic Acid deficiency] results in increased methylation of GALNT7 gene (PMID 20938992)
- [Methionine deficiency co-treated with Choline deficiency co-treated with Folic Acid deficiency] results in increased expression of GALNT9 mRNA (PMID 20938992)
- [Methionine deficiency co-treated with Choline deficiency co-treated with Folic Acid deficiency] results in decreased expression of GANAB mRNA (PMID 20938992)
- [Methionine deficiency co-treated with Choline deficiency co-treated with Folic Acid deficiency] results in increased expression of GAPDHS mRNA (PMID 20938992)
- [Methionine deficiency co-treated with Choline deficiency co-treated with Folic Acid deficiency] results in decreased methylation of and results in increased expression of GAS2L1 (PMID 20938992)
- [Methionine deficiency co-treated with Choline deficiency co-treated with Folic Acid deficiency] results in decreased methylation of GAS2L1 gene (PMID 20938992)
- [Methionine deficiency co-treated with Choline deficiency co-treated with Folic Acid deficiency] results in increased methylation of GAS6 gene (PMID 20938992)
- [Methionine deficiency co-treated with Choline deficiency co-treated with Folic Acid deficiency] results in decreased expression of GAS7 mRNA (PMID 20938992)
- [Methionine deficiency co-treated with Choline deficiency co-treated with Folic Acid deficiency] results in increased methylation of GAS7 gene (PMID 20938992)
- [Methionine deficiency co-treated with Choline deficiency co-treated with Folic Acid deficiency] results in increased methylation of GATA2 gene (PMID 20938992)
- [Methionine deficiency co-treated with Choline deficiency co-treated with Folic Acid deficiency] results in decreased methylation of GATA3 gene (PMID 20938992)
- [Methionine deficiency co-treated with Choline deficiency co-treated with Folic Acid deficiency] results in decreased methylation of GATA6 gene (PMID 20938992)
- [Methionine deficiency co-treated with Choline deficiency co-treated with Folic Acid deficiency] results in decreased methylation of GATAD2A gene (PMID 20938992)
- [Dietary Fats co-treated with Choline deficiency] results in increased expression of GBP2 mRNA (PMID 29246445)
- PANX1 gene mutant form inhibits the reaction [[Dietary Fats co-treated with Choline deficiency] results in increased expression of GBP2 mRNA] (PMID 29246445)
- [Methionine deficiency co-treated with Choline deficiency co-treated with Folic Acid deficiency] results in increased methylation of GBX2 gene (PMID 20938992)
- [Choline deficiency co-treated with Folic Acid deficiency co-treated with Methionine deficiency] results in decreased expression of GCK mRNA (PMID 29127188)
- [Methionine co-treated with Choline co-treated with Folic Acid co-treated with Betaine co-treated with Vitamin B 12 co-treated with Zinc] results in increased expression of GCK mRNA (PMID 33549593)
- [Choline deficiency co-treated with Methionine deficiency] results in increased expression of GCLC mRNA (PMID 20350562)
- NFE2L2 affects the reaction [[Choline deficiency co-treated with Methionine deficiency] results in increased expression of GCLC mRNA] (PMID 20350562)
- [Methionine deficiency co-treated with Choline deficiency co-treated with Folic Acid deficiency] results in decreased expression of GCLM mRNA (PMID 20938992)
- [Methionine deficiency co-treated with Choline deficiency co-treated with Folic Acid deficiency] results in decreased methylation of GCN1 gene (PMID 20938992)
- [Methionine deficiency co-treated with Choline deficiency co-treated with Folic Acid deficiency] results in increased expression of GCNT1 mRNA (PMID 20938992)
- [Methionine deficiency co-treated with Choline deficiency co-treated with Folic Acid deficiency] results in decreased methylation of GDAP1 gene (PMID 20938992)
- [Methionine deficiency co-treated with Choline deficiency co-treated with Folic Acid deficiency] results in increased expression of GDF10 mRNA (PMID 20938992)
- [Methionine deficiency co-treated with Choline deficiency co-treated with Folic Acid deficiency] results in increased expression of GDPD1 mRNA (PMID 20938992)
- [Methionine deficiency co-treated with Choline deficiency co-treated with Folic Acid deficiency] results in increased expression of GDPD5 mRNA (PMID 20938992)
- [Methionine deficiency co-treated with Choline deficiency co-treated with Folic Acid deficiency] results in increased expression of GEM mRNA (PMID 20938992)
- [Methionine deficiency co-treated with Choline deficiency co-treated with Folic Acid deficiency] results in increased expression of GET1 mRNA (PMID 20938992)
- [Methionine deficiency co-treated with Choline deficiency co-treated with Folic Acid deficiency] results in increased methylation of GFAP gene (PMID 20938992)
- [Methionine deficiency co-treated with Choline deficiency co-treated with Folic Acid deficiency] results in increased methylation of GFER gene (PMID 20938992)
- [Methionine deficiency co-treated with Choline deficiency co-treated with Folic Acid deficiency] results in increased methylation of GFI1 gene (PMID 20938992)
- [Methionine deficiency co-treated with Choline deficiency co-treated with Folic Acid deficiency] results in increased methylation of GFM1 gene (PMID 20938992)
- [Methionine deficiency co-treated with Choline deficiency co-treated with Folic Acid deficiency] results in increased methylation of GFOD1 gene (PMID 20938992)
- [Methionine deficiency co-treated with Choline deficiency co-treated with Folic Acid deficiency] results in decreased methylation of GFOD2 gene (PMID 20938992)
- [Methionine deficiency co-treated with Choline deficiency co-treated with Folic Acid deficiency] results in decreased methylation of GFRA4 gene (PMID 20938992)
- [Methionine deficiency co-treated with Choline deficiency co-treated with Folic Acid deficiency] results in decreased methylation of GFUS gene (PMID 20938992)
- [Methionine deficiency co-treated with Choline deficiency co-treated with Folic Acid deficiency] results in decreased expression of GGCX mRNA (PMID 20938992)
- [Methionine deficiency co-treated with Choline deficiency co-treated with Folic Acid deficiency] results in increased methylation of GGH gene (PMID 20938992)
- [Methionine deficiency co-treated with Choline deficiency co-treated with Folic Acid deficiency] results in increased methylation of GGN gene (PMID 20938992)
- [Methionine deficiency co-treated with Choline deficiency co-treated with Folic Acid deficiency] results in increased expression of GGT7 mRNA (PMID 20938992)
- [Methionine deficiency co-treated with Choline deficiency co-treated with Folic Acid deficiency] results in increased methylation of GHITM gene (PMID 20938992)
- [Methionine deficiency co-treated with Choline deficiency co-treated with Folic Acid deficiency] results in decreased expression of GHR mRNA (PMID 20938992)
- [Methionine deficiency co-treated with Choline deficiency co-treated with Folic Acid deficiency] results in decreased methylation of GINS2 gene (PMID 20938992)
- [Methionine deficiency co-treated with Choline deficiency co-treated with Folic Acid deficiency] results in increased methylation of GIPC1 gene (PMID 20938992)
- [Methionine deficiency co-treated with Choline deficiency co-treated with Folic Acid deficiency] results in increased expression of GIPC2 mRNA (PMID 20938992)
- [Methionine deficiency co-treated with Choline deficiency co-treated with Folic Acid deficiency] results in increased expression of GJA1 mRNA (PMID 20938992)
- [Methionine deficiency co-treated with Choline deficiency co-treated with Folic Acid deficiency] results in increased methylation of GJA3 gene (PMID 20938992)
- GJB1 protein results in decreased susceptibility to [Choline deficiency co-treated with Dietary Fats] (PMID 27859493)
- [Methionine deficiency co-treated with Choline deficiency co-treated with Folic Acid deficiency] results in increased methylation of GJB1 gene (PMID 20938992)
- [Methionine deficiency co-treated with Choline deficiency co-treated with Folic Acid deficiency] results in increased expression of GJC1 mRNA (PMID 20938992)
- [Methionine deficiency co-treated with Choline deficiency co-treated with Folic Acid deficiency] results in decreased methylation of GK gene (PMID 20938992)
- [Methionine deficiency co-treated with Choline deficiency co-treated with Folic Acid deficiency] results in decreased expression of GLB1 mRNA (PMID 20938992)
- [Methionine deficiency co-treated with Choline deficiency co-treated with Folic Acid deficiency] results in increased expression of GLB1L mRNA (PMID 20938992)
- [Methionine deficiency co-treated with Choline deficiency co-treated with Folic Acid deficiency] results in increased expression of GLCE mRNA (PMID 20938992)
- [Methionine deficiency co-treated with Choline deficiency co-treated with Folic Acid deficiency] results in decreased expression of GLDC mRNA (PMID 20938992)
- [Methionine deficiency co-treated with Choline deficiency co-treated with Folic Acid deficiency] results in increased expression of GLDN mRNA (PMID 20938992)
- [Methionine deficiency co-treated with Choline deficiency co-treated with Folic Acid deficiency] results in increased methylation of GLG1 gene (PMID 20938992)
- [Methionine deficiency co-treated with Choline deficiency co-treated with Folic Acid deficiency] results in increased expression of GLI3 mRNA (PMID 20938992)
- [Methionine deficiency co-treated with Choline deficiency co-treated with Folic Acid deficiency] results in increased expression of GLIPR1 mRNA (PMID 20938992)
- [Methionine deficiency co-treated with Choline deficiency co-treated with Folic Acid deficiency] results in increased expression of GLIPR2 mRNA (PMID 20938992)
- [Methionine deficiency co-treated with Choline deficiency co-treated with Folic Acid deficiency] results in decreased methylation of GLIS1 gene (PMID 20938992)
- [Methionine deficiency co-treated with Choline deficiency co-treated with Folic Acid deficiency] results in increased expression of GLIS2 mRNA (PMID 20938992)
- [Methionine deficiency co-treated with Choline deficiency co-treated with Folic Acid deficiency] results in increased expression of GLS mRNA (PMID 20938992)
- [Methionine deficiency co-treated with Choline deficiency co-treated with Folic Acid deficiency] results in decreased methylation of GLT8D1 gene (PMID 20938992)
- [Methionine deficiency co-treated with Choline deficiency co-treated with Folic Acid deficiency] results in increased expression of GLTP mRNA (PMID 20938992)
- [Methionine deficiency co-treated with Choline deficiency co-treated with Folic Acid deficiency] results in decreased methylation of GLUL gene (PMID 20938992)
- [Methionine deficiency co-treated with Choline deficiency co-treated with Folic Acid deficiency] results in decreased methylation of GM2A gene (PMID 20938992)
- [Methionine co-treated with Choline co-treated with Folic Acid co-treated with Betaine co-treated with Vitamin B 12 co-treated with Zinc co-treated with Phenobarbital] results in increased expression of GNA14 mRNA (PMID 33549593)
- [Methionine deficiency co-treated with Choline deficiency co-treated with Folic Acid deficiency] results in increased methylation of GNA14 gene (PMID 20938992)
- [Methionine deficiency co-treated with Choline deficiency co-treated with Folic Acid deficiency] results in decreased methylation of GNB2 gene (PMID 20938992)
- [Methionine deficiency co-treated with Choline deficiency co-treated with Folic Acid deficiency] results in decreased expression of GNE mRNA (PMID 20938992)
- [Methionine deficiency co-treated with Choline deficiency co-treated with Folic Acid deficiency] results in increased expression of GNG2 mRNA (PMID 20938992)
- [Methionine deficiency co-treated with Choline deficiency co-treated with Folic Acid deficiency] results in decreased methylation of GNG7 gene (PMID 20938992)
- [Methionine deficiency co-treated with Choline deficiency co-treated with Folic Acid deficiency] results in increased expression of GNGT2 mRNA (PMID 20938992)
- [Methionine deficiency co-treated with Choline deficiency co-treated with Folic Acid deficiency] results in increased expression of GOLM1 mRNA (PMID 20938992)
- [Methionine deficiency co-treated with Choline deficiency co-treated with Folic Acid deficiency] results in decreased methylation of GOLPH3 gene (PMID 20938992)
- [Methionine deficiency co-treated with Choline deficiency co-treated with Folic Acid deficiency] results in increased expression of GOLT1B mRNA (PMID 20938992)
- [Methionine deficiency co-treated with Choline deficiency co-treated with Folic Acid deficiency] results in decreased expression of GORASP1 mRNA (PMID 20938992)
- [Methionine deficiency co-treated with Choline deficiency co-treated with Folic Acid deficiency] results in increased methylation of GPAM gene (PMID 20938992)
- [Methionine deficiency co-treated with Choline deficiency co-treated with Folic Acid deficiency] results in decreased methylation of GPATCH3 gene (PMID 20938992)
- [Methionine deficiency co-treated with Choline deficiency co-treated with Folic Acid deficiency] results in decreased methylation of GPBP1L1 gene (PMID 20938992)
- [Choline deficiency co-treated with Folic Acid deficiency co-treated with Methionine deficiency] results in increased expression of GPC1 mRNA (PMID 29127188)
- [Methionine deficiency co-treated with Choline deficiency co-treated with Folic Acid deficiency] results in increased expression of GPC1 mRNA (PMID 20938992)
- [Methionine co-treated with Choline co-treated with Folic Acid co-treated with Betaine co-treated with Vitamin B 12 co-treated with Zinc] results in decreased expression of GPCPD1 mRNA (PMID 33549593)
- [Methionine deficiency co-treated with Choline deficiency co-treated with Folic Acid deficiency] results in increased expression of GPM6B mRNA (PMID 20938992)
- [Dietary Fats co-treated with Choline deficiency] results in increased expression of GPNMB mRNA (PMID 29246445)
- [Methionine deficiency co-treated with Choline deficiency co-treated with Folic Acid deficiency] results in increased expression of GPNMB mRNA (PMID 20938992)
- PANX1 gene mutant form inhibits the reaction [[Dietary Fats co-treated with Choline deficiency] results in increased expression of GPNMB mRNA] (PMID 29246445)
- [Methionine deficiency co-treated with Choline deficiency co-treated with Folic Acid deficiency] results in increased expression of GPR137B mRNA (PMID 20938992)
- [Methionine deficiency co-treated with Choline deficiency co-treated with Folic Acid deficiency] results in increased methylation of GPR155 gene (PMID 20938992)
- [Methionine deficiency co-treated with Choline deficiency co-treated with Folic Acid deficiency] results in increased expression of GPR160 mRNA (PMID 20938992)
- [Methionine deficiency co-treated with Choline deficiency co-treated with Folic Acid deficiency] results in increased expression of GPR176 mRNA (PMID 20938992)
- [Methionine deficiency co-treated with Choline deficiency co-treated with Folic Acid deficiency] results in decreased methylation of GPR180 gene (PMID 20938992)
- [Methionine deficiency co-treated with Choline deficiency co-treated with Folic Acid deficiency] results in decreased methylation of GPR50 gene (PMID 20938992)
- [Methionine deficiency co-treated with Choline deficiency co-treated with Folic Acid deficiency] results in decreased methylation of GPR6 gene (PMID 20938992)
- [Methionine deficiency co-treated with Choline deficiency co-treated with Folic Acid deficiency] results in increased expression of GPR65 mRNA (PMID 20938992)
- [Methionine deficiency co-treated with Choline deficiency co-treated with Folic Acid deficiency] results in increased expression of GPR84 mRNA (PMID 20938992)
- [Methionine deficiency co-treated with Choline deficiency co-treated with Folic Acid deficiency] results in increased expression of GPSM3 mRNA (PMID 20938992)
- alisol A 24-acetate inhibits the reaction [[Methionine deficiency co-treated with Choline deficiency] results in increased expression of GPT protein] (PMID 27773935)
- Atorvastatin inhibits the reaction [[Methionine deficiency co-treated with Choline deficiency] results in increased expression of GPT protein] (PMID 37023836)
- caryophyllene inhibits the reaction [[Methionine deficiency co-treated with Choline deficiency] results in increased activity of GPT protein] (PMID 29097836)
- Chenodeoxycholic Acid inhibits the reaction [[Methionine deficiency co-treated with Choline deficiency] results in increased expression of GPT protein] (PMID 27773935)
- Chloroquine inhibits the reaction [Resveratrol inhibits the reaction [[Choline deficiency co-treated with Methionine deficiency] results in increased activity of GPT protein]] (PMID 26498332)
- Chloroquine promotes the reaction [[Choline deficiency co-treated with Methionine deficiency] results in increased activity of GPT protein] (PMID 26498332)
- [Choline deficiency co-treated with Methionine deficiency] results in increased activity of GPT protein (PMID 26498332)
- [Choline deficiency co-treated with Methionine deficiency] results in increased expression of GPT protein (PMID 24217942)
- Emodin inhibits the reaction [[Methionine deficiency co-treated with Choline deficiency] results in increased expression of GPT protein] (PMID 37023836)
- fuzheng huayu inhibits the reaction [[Methionine deficiency co-treated with Choline deficiency] results in increased expression of GPT protein] (PMID 38042390)
- LEP gene mutant form affects the reaction [[Methionine deficiency co-treated with Choline deficiency] results in increased activity of GPT protein] (PMID 24384915)
- LEPR gene mutant form affects the reaction [[Methionine deficiency co-treated with Choline deficiency] results in increased activity of GPT protein] (PMID 24384915)
- [Methionine deficiency co-treated with Choline deficiency co-treated with Dietary Fats] results in increased expression of GPT protein (PMID 31678261)
- [Methionine deficiency co-treated with Choline deficiency co-treated with Folic Acid deficiency] results in increased methylation of GPT gene (PMID 20938992)
- [Methionine deficiency co-treated with Choline deficiency] results in increased activity of GPT protein (PMID 24384915, 29097836)
- [Methionine deficiency co-treated with Choline deficiency] results in increased expression of GPT protein (PMID 27773935, 27984176, 37023836)
- NLRP3 protein affects the reaction [[Methionine deficiency co-treated with Choline deficiency] results in increased expression of GPT protein] (PMID 39500482)
- olaparib inhibits the reaction [[Methionine deficiency co-treated with Choline deficiency] results in increased expression of GPT protein] (PMID 27984176)
- Resveratrol inhibits the reaction [[Choline deficiency co-treated with Methionine deficiency] results in increased activity of GPT protein] (PMID 26498332)
- rhein inhibits the reaction [[Methionine deficiency co-treated with Choline deficiency] results in increased expression of GPT protein] (PMID 37023836)
- Smoke affects the reaction [[Methionine deficiency co-treated with Choline deficiency co-treated with Dietary Fats] results in increased expression of GPT protein] (PMID 31678261)
- Ursolic Acid inhibits the reaction [Choline results in increased activity of GPT protein] (PMID 27567547)
- Ursolic Acid inhibits the reaction [[Methionine deficiency co-treated with Choline deficiency] results in increased expression of GPT protein] (PMID 39500482)
- caryophyllene inhibits the reaction [[Methionine deficiency co-treated with Choline deficiency] results in decreased expression of GPX1 mRNA] (PMID 29097836)
- [Methionine deficiency co-treated with Choline deficiency] results in decreased expression of GPX1 mRNA (PMID 29097836)
- [Methionine deficiency co-treated with Choline deficiency co-treated with Folic Acid deficiency] results in increased expression of GPX2 mRNA (PMID 20938992)
- [Methionine deficiency co-treated with Choline deficiency co-treated with Folic Acid deficiency] results in decreased methylation of and results in increased expression of GPX3 (PMID 20938992)
- [Methionine deficiency co-treated with Choline deficiency co-treated with Folic Acid deficiency] results in decreased methylation of GPX3 gene (PMID 20938992)
- [Methionine deficiency co-treated with Choline deficiency co-treated with Folic Acid deficiency] results in increased expression of GPX3 mRNA (PMID 20938992)
- [Methionine deficiency co-treated with Choline deficiency co-treated with Folic Acid deficiency] results in increased methylation of GPX4 gene (PMID 20938992)
- [Methionine deficiency co-treated with Choline deficiency co-treated with Folic Acid deficiency] results in increased expression of GPX6 mRNA (PMID 20938992)
- [Methionine deficiency co-treated with Choline deficiency co-treated with Folic Acid deficiency] results in increased expression of GRAMD1B mRNA (PMID 20938992)
- [Methionine deficiency co-treated with Choline deficiency co-treated with Folic Acid deficiency] results in decreased methylation of and results in increased expression of GRB10 (PMID 20938992)
- [Methionine deficiency co-treated with Choline deficiency co-treated with Folic Acid deficiency] results in decreased methylation of GRB10 gene (PMID 20938992)
- [Methionine deficiency co-treated with Choline deficiency co-treated with Folic Acid deficiency] results in increased expression of GRB10 mRNA (PMID 20938992)
- [Methionine deficiency co-treated with Choline deficiency co-treated with Folic Acid deficiency] results in increased expression of GRHL1 mRNA (PMID 20938992)
- [Methionine deficiency co-treated with Choline deficiency co-treated with Folic Acid deficiency] results in increased expression of GRIA3 mRNA (PMID 20938992)
- [Methionine deficiency co-treated with Choline deficiency co-treated with Folic Acid deficiency] results in decreased expression of GRID1 mRNA (PMID 20938992)
- [Methionine deficiency co-treated with Choline deficiency co-treated with Folic Acid deficiency] results in increased methylation of GRID2IP gene (PMID 20938992)
- [Methionine deficiency co-treated with Choline deficiency co-treated with Folic Acid deficiency] results in decreased methylation of GRIK3 gene (PMID 20938992)
- [Methionine deficiency co-treated with Choline deficiency co-treated with Folic Acid deficiency] results in increased methylation of GRIK4 gene (PMID 20938992)
- [Methionine deficiency co-treated with Choline deficiency co-treated with Folic Acid deficiency] results in decreased methylation of GRIK5 gene (PMID 20938992)
- [Methionine deficiency co-treated with Choline deficiency co-treated with Folic Acid deficiency] results in increased methylation of GRIN1 gene (PMID 20938992)
- [Methionine deficiency co-treated with Choline deficiency co-treated with Folic Acid deficiency] results in increased methylation of GRIN2C gene (PMID 20938992)
- [Methionine deficiency co-treated with Choline deficiency co-treated with Folic Acid deficiency] results in decreased methylation of GRIN3A gene (PMID 20938992)
- [Methionine deficiency co-treated with Choline deficiency co-treated with Folic Acid deficiency] results in increased methylation of GRIP1 gene (PMID 20938992)
- [Methionine deficiency co-treated with Choline deficiency co-treated with Folic Acid deficiency] results in decreased expression of GRIPAP1 mRNA (PMID 20938992)
- [Methionine deficiency co-treated with Choline deficiency co-treated with Folic Acid deficiency] results in increased expression of GRK5 mRNA (PMID 20938992)
- [Methionine deficiency co-treated with Choline deficiency co-treated with Folic Acid deficiency] results in increased methylation of GRK6 gene (PMID 20938992)
- [Methionine deficiency co-treated with Choline deficiency co-treated with Folic Acid deficiency] results in increased methylation of GRM4 gene (PMID 20938992)
- [Methionine deficiency co-treated with Choline deficiency co-treated with Folic Acid deficiency] results in decreased methylation of GRTP1 gene (PMID 20938992)
- [Methionine deficiency co-treated with Choline deficiency co-treated with Folic Acid deficiency] results in increased expression of GSDME mRNA (PMID 20938992)
- [Methionine deficiency co-treated with Choline deficiency co-treated with Folic Acid deficiency] results in increased methylation of GSE1 gene (PMID 20938992)
- [Methionine deficiency co-treated with Choline deficiency co-treated with Folic Acid deficiency] results in decreased methylation of GSK3B gene (PMID 20938992)
- [Methionine deficiency co-treated with Choline deficiency co-treated with Folic Acid deficiency] results in increased expression of GSPT2 mRNA (PMID 20938992)
- [Dietary Fats co-treated with Choline deficiency] results in increased expression of GSR protein (PMID 29246445)
- [Methionine deficiency co-treated with Choline deficiency] results in decreased expression of GSR mRNA (PMID 29097836)
- [Methionine deficiency co-treated with Choline deficiency co-treated with Folic Acid deficiency] results in decreased expression of GSTA4 mRNA (PMID 20938992)
- [Methionine co-treated with Choline co-treated with Folic Acid co-treated with Betaine co-treated with Vitamin B 12 co-treated with Zinc co-treated with Phenobarbital] results in increased expression of GSTA5 mRNA (PMID 33549593)
- [Methionine co-treated with Choline co-treated with Folic Acid co-treated with Betaine co-treated with Vitamin B 12 co-treated with Zinc] results in increased expression of GSTA5 mRNA (PMID 33549593)
- [Methionine co-treated with Choline co-treated with Folic Acid co-treated with Betaine co-treated with Vitamin B 12 co-treated with Zinc co-treated with Phenobarbital] results in increased expression of GSTM3 mRNA (PMID 33549593)
- [Methionine deficiency co-treated with Choline deficiency co-treated with Folic Acid deficiency] results in increased methylation of GSTM5 gene (PMID 20938992)
- [Methionine deficiency co-treated with Choline deficiency co-treated with Folic Acid deficiency] results in decreased methylation of GTF2H5 gene (PMID 20938992)
- [Methionine deficiency co-treated with Choline deficiency co-treated with Folic Acid deficiency] results in increased methylation of GTF3C2 gene (PMID 20938992)
